Organism: Pongo pygmaeus
Source: miRTarBase
Content: experimentally tested microRNA to target interactions; genes are those of the organism named

Repressed targets with strong evidence (1):
- WNT2B (Wnt family member 2B): Luciferase reporter assay; PMID 23583221

microRNA: hsa-miR-324-3p
